Aspartate biosynthesis
Organism: Saccharomyces cerevisiae. WikiPathways WP1518.
Classified as: classic metabolic pathway; alanine, aspartate and glutamate metabolic pathway

The biosynthesis of aspartate is an interface between amino acid metabolism and carbohydrate metabolism. Aspartate is synthesized through a transamination reaction between oxaloacetate, an important Krebs cycle intermediate, and glutamate, an amino acid. Here, aspartate aminotransferase catalyzes the reversible transfer of an amino group from glutamate to oxaloacetate, forming -ketoglutarate and aspartate. Yeast aspartate aminotransferase is encoded by AAT1 and AAT2. Aat1p localizes to mitochondria and may be involved in a putative malate-aspartate shuttle, while Aat2p localizes to the cytosol and is required for growth on minimal media lacking aspartate. Aspartate, in addition to its role as a proteinogenic amino acid, is a substrate in the arginine biosynthesis pathway and a precursor to the aspartate family amino acids methionine, isoleucine, asparagine, and threonine in S. cerevisiae.

Source: YeastGenome.

How the pathway is wired:
- pyruvate + (HCO₃⁻, ATP) => oxaloacetic acid + (H⁺, ADP, phosphate) (catalysed by (PYC1, PYC2))
- oxaloacetic acid + L-glutamate => L-aspartate + 2-oxoglutarate (catalysed by (AAT2, AAT1))

Members (4): PYC1, AAT2, AAT1, PYC2

Compounds: L-aspartate, oxaloacetic acid, H⁺, HCO₃⁻, pyruvate, ATP, ADP, phosphate, L-glutamate, 2-oxoglutarate

References:
- Huet C et al. (2000) Regulation of pyc1 encoding pyruvate carboxylase isozyme I by nitrogen sources in Saccharomyces cerevisiae. Eur J Biochem. PMID 11082192
- aspartate biosynthesis YeastPathways. URL https://pathway.yeastgenome.org/YEAST/NEW-IMAGE?type=PATHWAY&object=ASPBIO-PWY
- Schlösser T et al. (2004) Alanine : glyoxylate aminotransferase of Saccharomyces cerevisiae-encoding gene AGX1 and metabolic significance. Yeast. PMID 14745783
- Umbarger HE (1978) Amino acid biosynthesis and its regulation. Annu Rev Biochem. PMID 354503
- Sliwa D et al. (2012) Inactivation of mitochondrial aspartate aminotransferase contributes to the respiratory deficit of yeast frataxin-deficient cells. Biochem J. PMID 22010850
- Morin PJ et al. (1992) AAT1, a gene encoding a mitochondrial aspartate aminotransferase in Saccharomyces cerevisiae. Biochim Biophys Acta. PMID 1482685
- Jeffery CJ et al. (1998) Crystal structure of Saccharomyces cerevisiae cytosolic aspartate aminotransferase. Protein Sci. PMID 9655342
- Verleur N et al. (1997) Cytosolic aspartate aminotransferase encoded by the AAT2 gene is targeted to the peroxisomes in oleate-grown Saccharomyces cerevisiae. Eur J Biochem. PMID 9288922